Pathway figure: Biosynthesis of Hesperetin, Homoeriodictyol, and Homohesperetin in a Transcriptomics-Driven Engineered Strain of Streptomyces albidoflavus
Paper: Biosynthesis of Hesperetin, Homoeriodictyol, and Homohesperetin in a Transcriptomics-Driven Engineered Strain of Streptomyces albidoflavus. Álvaro Pérez-Valero, et al. Int J Mol Sci. 2024 Apr;25(7):4053. PMC11012174, F1

Caption: Biosynthetic pathway for the heterologous biosynthesis of hesperetin and homoeriodictyol. Tyrosine ammonia-lyase (TAL); 4-Coumaroyl-CoA ligase (4CL); Chalcone synthase (CHS); Chalcone isomerase (CHI); Flavone synthase (FNS); 4′-O-methyltransferase (4′OMT); 3′-O-methyltransferase (3′OMT); S. albidoflavus endogenous O-methyltransferase (3′OMT).
